Nicotinamide N-Methyltransferase: A Promising Biomarker and Target for Human Cancer Therapy
Nicotinamide N-Methyltransferase: A Promising Biomarker and Target for Human Cancer Therapy. Xiao-Yu Li, et al. Front Oncol. 2022;12:894744. PMC9218565, F1

NNMT participates in different signaling pathways in the TME. (A) NNMT expression is directly regulated by transcription factors and subsequently affects metastasis, invasion, apoptosis, and autophagy via a series of downstream signal pathways in cancer cells. Hepatocyte nuclear factor 1β (HNF-1β) and STAT3 can regulate NNMT levels. Moreover, BRCA1 can occupy the NNMT promoter and regulate NNMT expression. In hepatic stellate cells, upregulated NNMT expression alters H3K27 methylation status and affects the N6-methyladenosine (m6A) of CD44, which contributes to tumor metastasis. NNMT promotes clear cell renal cell carcinoma invasion and metastasis by altering matrix metalloproteinase 2 expression. NNMT also lowers the phosphorylation of AKS1 that is an upstream signal of the p38-MAPK pathway and reduces apoptosis in colorectal cancer cells. NNMT can alter protein phosphatase2A methylation status and influence ULK1 activity to regulate autophagy in breast cancer. (B) NNMT regulates autophagy in CSCs by influencing NAD+ metabolism. NNMT decreases the activity of NAD+-dependent enzyme PARP1 that can influence autophagy by upregulation AMPK pathway and downregulation mTOR pathway in CSCs. (C) NNMT overexpression contributes to global hypomethylation and promotes CAF formation. NNMT can elevate 5-methylthioadenosine levels and contribute to global hypomethylation, which alters the methylation status of genes involved in collagen production and promotes Normal fibroblasts acquiring CAF phenotype.

Text mining of the figure suggests these Homo sapiens genes: STAT3, ZEB1, BRCA1, CDK12, NNMT, SP1, MMP2, NAMPT, MTOR, CD44
